Compound: N5-Ethyl-L-glutamine
KEGG compound C01047
Also called: L-Theanine

## Properties
Formula: C7H14N2O3
Exact mass: 174.1004
Mol weight: 174.20

## Reactions
ATP + L-Glutamate + Ethylamine <=> ADP + Orthophosphate + N5-Ethyl-L-glutamine (R02929, EC 6.3.1.6)
N5-Ethyl-L-glutamine + H2O <=> L-Glutamate + Ethylamine (R02930, EC 3.5.1.65)

## Cross-references
CAS: 3081-61-6
PubChem: 4289
KNApSAcK: C00030691
PDB-CCD: 85G[PDBj]
NIKKAJI: J3.047C
